Protein: LPIN1 (lipin 1)
Species: Homo sapiens
Database: PhosphoSitePlus regulatory sites
Protein type: EC 3.1.3.4; Phosphatase, lipid
UniProt: Q14693

Modified sites with a known effect (3):
- Y398 phosphorylation: HLGADGVyLDDLTDM | function: enzymatic activity, induced | process: carcinogenesis, induced; cell growth, induced | note: Activity of PAP, increase glycolipid synthesis | PMID 33203880
- Y413 phosphorylation: DPEVAALyFPKNGDP | function: enzymatic activity, induced | process: carcinogenesis, induced; cell growth, induced | note: Activity of PAP, increase glycolipid synthesis | PMID 33203880
- Y795 phosphorylation: FPNTEPFyAAFGNRP | domain LNS2 | function: enzymatic activity, induced | process: carcinogenesis, induced; cell growth, induced | note: Activity of PAP, increase glycolipid synthesis | PMID 33203880
